A drug group

The drug group described above: Ulixacaltamide
KEGG drug group DG03299

Members
D12819  Ulixacaltamide (USAN/INN)
D12820  Ulixacaltamide hydrochloride (USAN)
